Organism: Homo sapiens

Regulation collected from pathway and interaction resources:
AR (Androgen receptor) regulates transcription of [this gene product] [HTRIdb; PMID 20610535]
E2F4 (Transcription factor E2F4) regulates transcription of [this gene product] [HTRIdb; PMID 17531812]
FOXP3 (Forkhead box protein P3) regulates transcription of [this gene product] [HTRIdb; PMID 20554955]
Binding partners, no direction known: ATP5F1A [HINT, IntAct; PMID 27499296, 33961781, 37244256, 30021884]; ATP5PD [HINT, IntAct; PMID 33961781, 37244256, 30021884]

Intercellular roles and location: intracellular, receptor, transmembrane

Target: ATP5PB
Identifier: P24539
Protein name: ATP synthase peripheral stalk subunit b, mitochondrial